Data on one enzyme class from the literature (BRENDA)

Fukushima, E.O., Seki, H.; Ohyama, K.; Ono, E.; Umemoto, N.; Mizutani, M.; Saito, K.; Muranaka, T. CYP716A subfamily members are multifunctional oxidases in triterpenoid biosynthesis (2011), Plant Cell Physiol., 52, 2050-2061.
Organisms: Medicago truncatula, Vitis vinifera
Reaction and mechanism: beta-amyrin + 3 O2 + 3 [reduced NADPH-hemoprotein reductase] = oleanolate + 3 [oxidized NADPH-hemoprotein reductase] + 4 H2O (overall reaction) [Medicago truncatula]; beta-amyrin + O2 + [reduced NADPH-hemoprotein reductase] = erythrodiol + [oxidized NADPH-hemoprotein reductase] + H2O ((1a)) [Medicago truncatula]; erythrodiol + O2 + [reduced NADPH-hemoprotein reductase] = oleanolic aldehyde + [oxidized NADPH-hemoprotein reductase] + 2 H2O ((1b)) [Medicago truncatula]; oleanolic aldehyde + O2 + [reduced NADPH-hemoprotein reductase] = oleanolate + [oxidized NADPH-hemoprotein reductase] + H2O ((1c)) [Medicago truncatula]
Natural substrates and products: alpha-amyrin + [reduced NADPH-hemoprotein reductase] + O2 -> ursolate + [oxidized NADPH-hemoprotein reductase] + H2O [Medicago truncatula, Vitis vinifera]; beta-amyrin + [reduced NADPH-hemoprotein reductase] + O2 -> oleanolate + [oxidized NADPH-hemoprotein reductase] + H2O [Medicago truncatula]; beta-amyrin + [reduced NADPH-hemoprotein reductase] + O2 -> oleanolate + [oxidized NADPH-hemoprotein reductase] + H2O (production of oleanolate in grape skin) [Vitis vinifera]; lupeol + [reduced NADPH-hemoprotein reductase] + O2 -> betulinate + [oxidized NADPH-hemoprotein reductase] + H2O [Medicago truncatula]; lupeol + [reduced NADPH-hemoprotein reductase] + O2 -> betulinate + [oxidized NADPH-hemoprotein reductase] + H2O (lupane saponin biosynthesis in grape) [Vitis vinifera]
Substrates and products: beta-amyrin + [reduced NADPH-hemoprotein reductase] + O2 -> oleanolate + [oxidized NADPH-hemoprotein reductase] + H2O [Vitis vinifera]; beta-amyrin + [reduced NADPH-hemoprotein reductase] + O2 -> erythrodiol + [oxidized NADPH-hemoprotein reductase] + H2O [Medicago truncatula, Vitis vinifera]; erythrodiol + [reduced NADPH-hemoprotein reductase] + O2 -> oleanolic aldehyde + [oxidized NADPH-hemoprotein reductase] + H2O [Medicago truncatula, Vitis vinifera]; lupeol + [reduced NADPH-hemoprotein reductase] + O2 -> betulinate + [oxidized NADPH-hemoprotein reductase] + H2O [Vitis vinifera]; oleanolic aldehyde + [reduced NADPH-hemoprotein reductase] + O2 -> oleanolate + [oxidized NADPH-hemoprotein reductase] + H2O [Medicago truncatula, Vitis vinifera]
Source tissue: exocarp [Vitis vinifera]; stem [Vitis vinifera]
Cloning: heterologous expression in Spodoptera frugiperda 9 insect cells and transgenic yeast [Medicago truncatula, Vitis vinifera]

Han, J.; Kim, M.; Ban, Y.; Hwang, H.; Choi, Y. The involvement of beta-amyrin 28-oxidase (Cyp716a52v2) in oleanane-type ginsenoside biosynthesis in Panax ginseng (2013), Plant Cell Physiol., 54, 2034-2046.
Organisms: Panax ginseng
Natural substrates and products: beta-amyrin + [reduced NADPH-hemoprotein reductase] + O2 -> oleanolate + [oxidized NADPH-hemoprotein reductase] + H2O (the enzyme is involved in the biosynthesis of oleanane-type triterpenoids, such as ginsenoside Ro)
Substrates and products: beta-amyrin + [reduced NADPH-hemoprotein reductase] + O2 -> oleanolate + [oxidized NADPH-hemoprotein reductase] + H2O
Function: metabolism (the enzyme is involved in the biosynthesis of oleanane-type triterpenoids, such as ginsenoside Ro)
Expression: CYP716A52v2 mRNA does not respond to methyl jasmonate treatment during the entire culture period
Source tissue: very low levels of mRNA in other organs than rhizome; rhizome
Subunits: x * 54000, calculated; x * 54000, calculated from sequence
Molecular weight: 54000 Da (x * 54000, calculated); 54000 Da (x * 54000, calculated from sequence)
pH optimum: 7.4 (assay at)
Temperature optimum: 30 °C (assay at)
Cloning: coexpression of PNY1 and CYP716A52v2 in yeast. Transgenic Panax ginseng plants constitutively overexpressing CYP716A52v2 and expressing a CYP716A52v2-RNAi are generated using Agrobacterium tumefaciens mediated genetic transformation; expression in Saccharomyces cerevisiae

Carelli, M.; Biazzi, E.; Panara, F.; Tava, A.; Scaramelli, L.; Porceddu, A.; Graham, N.; Odoardi, M.; Piano, E.; Arcioni, S.; May, S.; Scotti, C.; Calderini, O. Medicago truncatula CYP716A12 is a multifunctional oxidase involved in the biosynthesis of hemolytic saponins (2011), Plant Cell, 23, 3070-3081.
Organisms: Medicago truncatula
Substrates and products: beta-amyrin + [reduced NADPH-hemoprotein reductase] + O2 -> oleanolate + [oxidized NADPH-hemoprotein reductase] + H2O (overall reaction; product: CYP716A12 mainly catalyzes the sequential three-step oxidation at the C-28 position necessary to transform beta-amyrin into oleanolic acid); erythrodiol + [reduced NADPH-hemoprotein reductase] + O2 -> oleanolic aldehyde + [oxidized NADPH-hemoprotein reductase] + H2O
Function: physiological function (enzyme is responsible for an early step in the saponin biosynthetic pathway. Mutants in CYP716A12 are unable to produce hemolytic saponins and only synthetize soyasaponins. CYP716A12 catalyzes the oxidation of beta-amyrin and erythrodiol at the C-28 position, yielding oleanolic acid)
Localisation: microsome
Source tissue: flower (highest expression of the gene); leaf (significant increase in expression is observed in the reproductive stages, with a maximum expression at flowering); expression of the gene occurs in all the organs and the developmental stages; root; stem
Subunits: x * 57000, SDS-PAGE
Molecular weight: 57000 Da (x * 57000, SDS-PAGE)
Cloning: expression in Saccharomyces cerevisiae

Zhan, C.; Ahmed, S.; Hu, S.; Dong, S.; Cai, Q.; Yang, T.; Wang, X.; Li, X.; Hu, X. Cytochrome P450 CYP716A254 catalyzes the formation of oleanolic acid from beta-amyrin during oleanane-type triterpenoid saponins biosynthesis in Anemone flaccida (2018), Biochem. Biophys. Res. Commun., 495, 1271-1277 .
Organisms: Anemone flaccida
Natural substrates and products: beta-amyrin + 3 [reduced NADPH-hemoprotein reductase] + 3 O2 -> oleanolate + 3 [oxidized NADPH-hemoprotein reductase] + 4 H2O (overall reaction)
Substrates and products: metabolite identification by mass spectrometry
Cofactors: cytochrome P450; NADPH-hemoprotein reductase (A flavoprotein containing both FMN and FAD. This enzyme catalyses the transfer of electrons from NADPH, an obligatory two-electron donor, to microsomal P-450 monooxygenases, EC 1.14.14._)
Function: metabolism (cytochrome P450 monooxygenase CYP716A254 is involved in oleanane-type triterpenoid saponins biosynthesis, i.e. the biosynthesis of oleanolic acid, which involves cyclization of 2,3-oxidosqualene to the oleanane-type triterpenoid skeleton, followed by a series of oxidation reactions catalyzed by cytochrome P450 monooxygenase (CYP450), Proposed biosynthetic pathway for oleanolic acid in Anemone flaccida, overview); physiological function (cytochrome P450 monooxygenase CYP716A254 catalyzes the formation of oleanolic acid from beta-amyrin during oleanane-type triterpenoid saponins biosynthesis. Oleanolic acid is natural triterpenoid in plants with diverse biological activities)
Localisation: membrane; microsome
Source tissue: rhizome
pH optimum: 7.5 (assay at)
Temperature optimum: 30 °C (assay at)
Cloning: gene CYP716A254, DNA and amino acid sequence determination and analysis, phylogenetic tree, heterologous expression in Saccharomyces cerevisiae strain WAT11 results in oxidation of beta-amyrin at the C-28 position to oleanolic acid production

Yasumoto, S.; Seki, H.; Shimizu, Y.; Fukushima, E.O.; Muranaka, T. Functional characterization of CYP716 family P450 enzymes in triterpenoid biosynthesis in tomato (2017), Front. Plant Sci., 8, 21 .
Organisms: Solanum lycopersicum
Natural substrates and products: beta-amyrin + 3 O2 + 3 NADPH + 3 H+ -> oleanolate + 3 NADP+ + 4 H2O; beta-amyrin + O2 + NADPH + H+ -> erythrodiol + NADP+ + H2O; the enzyme produces erythrodiol and oleanolic acid as C-28 oxidation products of beta-amyrin
Function: evolution (the enzyme belongs to the CYP716C subfamily, many CYP716 family P450 enzymes are characterized as multifunctional triterpene C-28 oxidases, which oxidize alpha-amyrin and beta-amyrin to the widely distributed triterpenoids ursolic and oleanolic acids, respectively. Isolation of all six CYP716 family genes from tomato, including CYP716A46, and sequence comparisons); evolution (the enzyme belongs to the CYP716C subfamily, many CYP716 family P450 enzymes are characterized as multifunctional triterpene C-28 oxidases, which oxidize alpha-amyrin and beta-amyrin to the widely distributed triterpenoids ursolic and oleanolic acids, respectively. Isolation of all six CYP716 family genes from tomato, including gene CYP716A44, and sequence comparisons); metabolism (the enzyme is involved in the triterpenoid biosynthesis in tomato)
Source tissue: flower (exclusive expresion of CYP716A46 in flowers); flower (very low expresion level); no enzyme expression in leaves; no enzyme expression in leaves, roots, and stems; root (high enzyme level); stem (very low expresion level)
Cloning: gene CYP716A44, DNA and amino acid sequence determination and analysis, sequence comparisons and phylogenetic analysis, in beta-amyrin synthase (EC 5.4.99.39) and CYP716A44 co-expressing Saccharomyces cerevisiae strains SY57 and SY66 erythrodiol and oleanolic acid are detected as C-28 oxidation product of beta-amyrin; gene CYP716A46, DNA and amino acid sequence determination and analysis, sequence comparisons and phylogenetic analysis, in beta-amyrin synthase (EC 5.4.99.39) and CYP716A46 co-expressing Saccharomyces cerevisiae strains SY57 and SY66, erythrodiol and oleanolic acid are detected as C-28 oxidation product of beta-amyrin

Misra, R.; Sharma, S.; Sandeep, S.; Garg, A.; Chanotiya, C.; Ghosh, S. Two CYP716A subfamily cytochrome P450 monooxygenases of sweet basil play similar but nonredundant roles in ursane- and oleanane-type pentacyclic triterpene biosynthesis (2017), New Phytol., 214, 706-720 .
Organisms: Ocimum basilicum
Natural substrates and products: beta-amyrin + 3 [reduced NADPH-hemoprotein reductase] + 3 O2 -> oleanolate + 3 [oxidized NADPH-hemoprotein reductase] + 4 H2O (overall reaction); beta-amyrin + [reduced NADPH-hemoprotein reductase] + O2 -> erythrodiol + [oxidized NADPH-hemoprotein reductase] + H2O; erythrodiol + [reduced NADPH-hemoprotein reductase] + O2 -> oleanolic aldehyde + [oxidized NADPH-hemoprotein reductase] + 2 H2O; oleanolic aldehyde + [reduced NADPH-hemoprotein reductase] + O2 -> oleanolate + [oxidized NADPH-hemoprotein reductase] + H2O
Substrates and products: GC-MS metabolite identification
Cofactors: cytochrome P450; heme; NADPH-hemoprotein reductase (A flavoprotein containing both FMN and FAD. This enzyme catalyses the transfer of electrons from NADPH, an obligatory two-electron donor, to microsomal P-450 monooxygenases, EC 1.14.14._)
Function: metabolism (enzymes CYP716A252 and CYP716A253 catalyze sequential three-step oxidation at the C-28 position of alpha-amyrin and beta-amyrin to produce ursolic acid and oleanolic acid, respectively, essential roles for both of these CYP716As in constitutive biosynthesis of ursolic acid and oleanolic acid in sweet basil leaves, similar as well as distinct roles of CYP716A252 and CYP716A253 for the spatio-temporal biosynthesis of pentacyclic triterpenes. The cyclization of 2,3-oxidosqualene into either of two structural isomers, alpha-amyrin or beta-amyrin is the initial diversifying step for ursolic acid and oleanolic acid biosynthesis, pathway overview); enzyme CYP716A253 contains conserved amino acid motifs characteristic of bona fide CYP450s includig the highly conserved heme-binding motif FxxGxRxCxG at the C-terminal end, an EXXR.-.R motif (ERR triad) that maintains protein tertiary structure and positioning of the heme pocket, an A/GGXD/ET motif that participates in oxygen binding and activation, and a proline-rich and a hydrophobic regions at the N-terminal end; physiological function (the medicinal plant sweet basil (Ocimum basilicum) accumulates bioactive ursane- and oleanane-type pentacyclic triterpenes (PCTs), ursolic acid and oleanolic acid, respectively, in a spatio-temporal manner. Major role for CYP716A253 and a minor role for CYP716A252 in determining elicitor-induced biosynthesis of ursolic acid and oleanolic acid)
Expression: up-regulated (infection with Sclerotinia sclerotiorum and treatement with methyljasmonate and ACC induce the enzyme up to 6.8, 4.3 and 91fold)
Source tissue: leaf; spatiotemporal expression patterns of amyrin synthases and amyrin C-28 oxidases; seedling
Variants: virus-induced gene silencing (VIGS) in Ocimum basilicum, plasmids are individually transformed into Agrobacterium tumefaciens strain GV3101 by the freeze-thaw method
Cloning: gene CYP716A253, semi-quantitative and quantitative RT-PCR enzyme expressison analysis, phylogenetic analysis, recombinant expression in Saccharomyces cerevisiae strain BY4741

Jo, H.J.; Han, J.Y.; Hwang, H.S.; Choi, Y.E. beta-Amyrin synthase (EsBAS) and beta-amyrin 28-oxidase (CYP716A244) in oleanane-type triterpene saponin biosynthesis in Eleutherococcus senticosus (2017), Phytochemistry, 135, 53-63 .
Organisms: Eleutherococcus senticosus
Natural substrates and products: beta-amyrin + 3 [reduced NADPH-hemoprotein reductase] + 3 O2 -> oleanolate + 3 [oxidized NADPH-hemoprotein reductase] + 4 H2O (overall reaction); beta-amyrin + [reduced NADPH-hemoprotein reductase] + O2 -> erythrodiol + [oxidized NADPH-hemoprotein reductase] + H2O; erythrodiol + [reduced NADPH-hemoprotein reductase] + O2 -> oleanolate + [oxidized NADPH-hemoprotein reductase] + H2O; CYP716A244 is a beta-amyrin 28-oxidase that converts beta-amyrin into oleanolic acid via formation of erythrodiol
Substrates and products: beta-amyrin + 3 O2 + 3 NADPH + 3 H+ -> oleanolate + 3 NADP+ + 4 H2O; beta-amyrin + O2 + NADPH + H+ -> erythrodiol + NADP+ + H2O; CYP716A244 is a beta-amyrin 28-oxidase that converts beta-amyrin into oleanolic acid via formation of erythrodiol. The enzyme is a multifunctional oxidase enzymes with beta-amyrin 28-hydroxylase, alpha-amyrin 28-hydroxylase, and lupeol 28-hydroxylase activities
Cofactors: cytochrome P450; heme; NADPH-hemoprotein reductase (A flavoprotein containing both FMN and FAD. This enzyme catalyses the transfer of electrons from NADPH, an obligatory two-electron donor, to microsomal P-450 monooxygenases, EC 1.14.14._)
Metals and ions: Fe2+ (bound in heme)
Function: metabolism (oleanane-type triterpenes are the major saponin components in Eleutherococcus senticosus. The two enzymes, beta-amyrin synthase and beta-amyrin 28-oxidase, are essential for oleanane-type saponin biosynthesis from 2,3-oxidosqualene); physiological function (CYP716A244 is a beta-amyrin 28-oxidase involved in saponin biosynthesis, beta-amyrin is the oleanane-type triterpene backbone. beta-Amyrin is oxidised at the C-28 position in a sequential three-step oxidation by the single cytochrome P450 enzyme to yield oleanolic acid through erythrodiol)
Expression: up-regulated (methyl jasmonate treatment highly enhances CYP716A244 transcription at 12 h after methyl jasmonate treatment, and this enhancement declines as the culture time proceeds)
Localisation: membrane
Source tissue: leaf (transcriptome analysis); root
Subunits: x * 54010, about, sequence calculation
Cloning: CYP716A244, DNA and amino acid sequence determination and analysis, phylogenetic analysis. quantitative RT-PCR enzyme expression analysis, transcriptomics analysis of plant leaves, recombinant expression in Saccharomyces cerevisiae, recombinant expression in trangsgenic Nicotiana tabacum, co-expression with beta-amyrin synthase, EsBAS; gene CYP716A244, phylogenetic tree, quantitative real-time PCR expression analysis, transient recombinant expression in Nicotiana benthamiana using the transformation method via Agrobacterium tumefaciens strain GV3101, and transient recombinant expression in Saccharomyces cerevisiae with coexpression of Arabidopsis thaliana NADPH-CYP reductase

Tamura, K.; Teranishi, Y.; Ueda, S.; Suzuki, H.; Kawano, N.; Yoshimatsu, K.; Saito, K.; Kawahara, N.; Muranaka, T.; Seki, H. Cytochrome P450 monooxygenase CYP716A141 is a unique beta-amyrin C-16beta oxidase involved in triterpenoid saponin biosynthesis in Platycodon grandiflorus (2017), Plant Cell Physiol., 58, 874-884 .
Organisms: Platycodon grandiflorus
Natural substrates and products: beta-amyrin + [reduced NADPH-hemoprotein reductase] + O2 -> maniladiol + [oxidized NADPH-hemoprotein reductase] + H2O (hydroxylation at C-16beta); beta-amyrin + [reduced NADPH-hemoprotein reductase] + O2 -> oleanolic acid + [oxidized NADPH-hemoprotein reductase] + H2O (hydroxylation at C-28); maniladiol + [reduced NADPH-hemoprotein reductase] + O2 -> cochalic acid + [oxidized NADPH-hemoprotein reductase] + H2O (hydroxylation at C-28); oleanolic acid + [reduced NADPH-hemoprotein reductase] + O2 -> cochalic acid + [oxidized NADPH-hemoprotein reductase] + H2O (hydroxylation at C-16beta, reaction of EC 1.14.13.173)
Substrates and products: beta-amyrin + 3 [reduced NADPH-hemoprotein reductase] + 3 O2 -> oleanolate + 3 [oxidized NADPH-hemoprotein reductase] + 4 H2O (overall reaction); beta-amyrin + [reduced NADPH-hemoprotein reductase] + O2 -> erythrodiol + [oxidized NADPH-hemoprotein reductase] + H2O; erythrodiol + [reduced NADPH-hemoprotein reductase] + O2 -> oleanolic aldehyde + [oxidized NADPH-hemoprotein reductase] + 2 H2O; maniladiol + [reduced NADPH-hemoprotein reductase] + O2 -> cochalic acid + [oxidized NADPH-hemoprotein reductase] + H2O; CYP716A141 is capable of catalyzing oxidation at both C-16beta and C-28, metabolites analysis by mass spectrometry; hydroxylation of beta-amyrin at C-16beta is the main activity of enzyme CYP716A141, but CYP716A141 is capable of catalyzing oxidation at both C-16beta and C-28, metabolites analysis by mass spectrometry. The enzyme hydroxylates oleanolic acid, beta-amyrin, and maniladiol; oleanolic aldehyde + [reduced NADPH-hemoprotein reductase] + O2 -> oleanolate + [oxidized NADPH-hemoprotein reductase] + H2O
Cofactors: cytochrome P450; NADPH-hemoprotein reductase (A flavoprotein containing both FMN and FAD. This enzyme catalyses the transfer of electrons from NADPH, an obligatory two-electron donor, to microsomal P-450 monooxygenases, EC 1.14.14._)
Function: evolution (the enzyme belongs to the CYP716A subfamily of cytochrome P450 monooxygenases); physiological function (CYP716A140v2, catalyzed a three-step oxidation reaction at C-28 on beta-amyrin to produce oleanolic acid, a reaction performed by CYP716A subfamily P450s in a variety of plant species)
Source tissue: leaf; transcriptome analysis in different tissues using RNA sequencing technology, overview; petal; root (the enzyme is highly expressed in roots)
Temperature optimum: 30 °C (in vivo assay at)
Cloning: gene CYP716A140v2, DNA and amino acid sequence determination and analysis, phylogenetic tree, quantitative real-time PCR enzyme expression analysis, recombinant coexpression of genes CYP716A140v2 and CYP716A141 in Saccharomyces cerevisiae strain 10, that shows increased cochalic acid levels; gene CYP716A141, DNA and amino acid sequence determination and analysis, phylogenetic tree, quantitative real-time PCR enzyme expression analysis, recombinant coexpression of genes CYP716A140v2 and CYP716A141 in Saccharomyces cerevisiae strain 10, that shows increased cochalic acid levels

Han, J.Y.; Chun, J.H.; O, S.A.; Park, S.B.; Hwang, H.S.; Lee, H.; Choi, Y.E. Transcriptomic analysis of Kalopanax septemlobus and characterization of KsBAS, CYP716A94, and CYP72A397 genes involved in hederagenin saponin biosynthesis (2017), Plant Cell Physiol., 59, 319-330 .
Organisms: Kalopanax septemlobus
Natural substrates and products: beta-amyrin + 3 [reduced NADPH-hemoprotein reductase] + 3 O2 -> oleanolate + [oxidized NADPH-hemoprotein reductase] + 4 H2O
Cofactors: cytochrome P450; heme; NADPH-hemoprotein reductase (A flavoprotein containing both FMN and FAD. This enzyme catalyses the transfer of electrons from NADPH, an obligatory two-electron donor, to microsomal P-450 monooxygenases, EC 1.14.14._)
Metals and ions: Fe2+ (bound in heme)
Function: metabolism (the enzyme catalyzes a step in the putative saponin biosynthetic pathway from 2,3-oxidosqualene to hederagenin saponin, overview. Two enzymes (beta-amyrin synthase and beta-amyrin 28-oxidase) are essential for oleanane-type saponin biosynthesis from 2,3-oxidosqualene); physiological function (CYP716A94 is a beta-amyrin 28-oxidase for the production of oleanolic acid)
Localisation: membrane (a transmembrane enzyme); microsome
Temperature optimum: 30 °C (in vivo assay at)
Cloning: gene CYP716A94, DNA and amino acid sequence determination and analysis, sequence comparisons and phylogenetic analysis, recombinant expression in Saccharomyces cerevisiae strain WAT21 microsomes, coexpression with Arabidopsis thaliana NADPH-CYP reductase leads to production of oleanolic acid, mass spectrometric analysis

Tamura, K.; Seki, H.; Suzuki, H.; Kojoma, M.; Saito, K.; Muranaka, T. CYP716A179 functions as a triterpene C-28 oxidase in tissue-cultured stolons of Glycyrrhiza uralensis (2017), Plant Cell Rep., 36, 437-445 .
Organisms: Glycyrrhiza uralensis, Glycyrrhiza uralensis 308-19
Natural substrates and products: alpha-amyrin + 3 [reduced NADPH-hemoprotein reductase] + 3 O2 -> ursolic acid + 3 [oxidized NADPH-hemoprotein reductase] + 4 H2O (overall reaction) [Glycyrrhiza uralensis, Glycyrrhiza uralensis 308-19]; alpha-amyrin + [reduced NADPH-hemoprotein reductase] + O2 -> uvaol + [oxidized NADPH-hemoprotein reductase] + H2O [Glycyrrhiza uralensis, Glycyrrhiza uralensis 308-19]; beta-amyrin + 3 [reduced NADPH-hemoprotein reductase] + 3 O2 -> oleanolate + 3 [oxidized NADPH-hemoprotein reductase] + 4 H2O (overall reaction) [Glycyrrhiza uralensis]; beta-amyrin + [reduced NADPH-hemoprotein reductase] + O2 -> erythrodiol + [oxidized NADPH-hemoprotein reductase] + H2O [Glycyrrhiza uralensis, Glycyrrhiza uralensis 308-19]; betulin + [reduced NADPH-hemoprotein reductase] + O2 -> betulinic aldehyde + [oxidized NADPH-hemoprotein reductase] + H2O [Glycyrrhiza uralensis]; betulinic aldehyde + [reduced NADPH-hemoprotein reductase] + O2 -> betulinic acid + [oxidized NADPH-hemoprotein reductase] + H2O [Glycyrrhiza uralensis]; erythrodiol + [reduced NADPH-hemoprotein reductase] + O2 -> oleanolic aldehyde + [oxidized NADPH-hemoprotein reductase] + 2 H2O [Glycyrrhiza uralensis]; lupeol + 3 [reduced NADPH-hemoprotein reductase] + 3 O2 -> betulin + 3 [oxidized NADPH-hemoprotein reductase] + 4 H2O [Glycyrrhiza uralensis]; lupeol + 3 [reduced NADPH-hemoprotein reductase] + 3 O2 -> betulinic acid + 3 [oxidized NADPH-hemoprotein reductase] + 4 H2O (overall reaction) [Glycyrrhiza uralensis]; oleanolic aldehyde + [reduced NADPH-hemoprotein reductase] + O2 -> oleanolate + [oxidized NADPH-hemoprotein reductase] + H2O [Glycyrrhiza uralensis, Glycyrrhiza uralensis 308-19]; ursolic aldehyde + [reduced NADPH-hemoprotein reductase] + O2 -> ursolic acid + [oxidized NADPH-hemoprotein reductase] + H2O [Glycyrrhiza uralensis]; uvaol + [reduced NADPH-hemoprotein reductase] + O2 -> ursolic aldehyde + [oxidized NADPH-hemoprotein reductase] + H2O [Glycyrrhiza uralensis]
Substrates and products: the enzyme catalyzes a three-step oxidation reaction at the C-28 position of beta-amyrin, alpha-amyrin, and lupeol to produce oleanolic acid, ursolic acid, and betulinic acid, respectively [Glycyrrhiza uralensis, Glycyrrhiza uralensis 308-19]
Cofactors: cytochrome P450 [Glycyrrhiza uralensis]; NADPH-hemoprotein reductase (A flavoprotein containing both FMN and FAD. This enzyme catalyses the transfer of electrons from NADPH, an obligatory two-electron donor, to microsomal P-450 monooxygenases, EC 1.14.14._) [Glycyrrhiza uralensis]
Source tissue: leaf [Glycyrrhiza uralensis]; transcript level of CYP716A179 in leaves is lower than that in intact roots [Glycyrrhiza uralensis]; root [Glycyrrhiza uralensis]; stolon (tissue-cultured stolons) [Glycyrrhiza uralensis]
Cloning: gene CYP716A179, DNA and amino acid sequence determination and analysis, phylogenetic analysis, quantitative real-time PCR enzyme analysis, recombinant expression in Saccharomyces cerevisiae results in production of oleanolic acid, ursolic acid, and betulinic acid from beta-amyrin, alpha-amyrin, and lupeol, respectively, galactose-inducible dual expression of Lotus japonicus CPR1 and CYP716A179 [Glycyrrhiza uralensis]

Andre, C.; Legay, S.; Deleruelle, A.; Nieuwenhuizen, N.; Punter, M.; Brendolise, C.; Cooney, J.; Lateur, M.; Hausman, J.; Larondelle, Y.; Laing, W. Multifunctional oxidosqualene cyclases and cytochrome P450 involved in the biosynthesis of apple fruit triterpenic acids (2016), New Phytol., 211, 1279-1294 .
Organisms: Malus domestica
Natural substrates and products: alpha-amyrin + 3 O2 + 3 NADPH + 3 H+ -> ursolate + 3 NADP+ + 4 H2O (overall reaction); beta-amyrin + 3 O2 + 3 NADPH + 3 H+ -> oleanolate + 3 NADP+ + 4 H2O (overall reaction); germanicol + 3 O2 + 3 NADPH + 3 H+ -> morolate + 3 NADP+ + 4 H2O (overall reaction); lupeol + 3 O2 + 3 NADPH + 3 H+ -> betulinate + 3 NADP+ + 4 H2O (overall reaction); CYP716A175 catalyses the C-28 oxidation of alpha-amyrin, beta-amyrin, lupeol and germanicol, producing ursolic acid, oleanolic acid, betulinic acid, and putatively morolic acid. CYP716A175 catalyses the three-step oxidation of triterpene backbones at the C-28 position
Substrates and products: CYP716A175 catalyses the three-step oxidation of triterpene backbones at the C-28 position. CYP716A175 has a similar oxidizing capacity for the triterpene scaffold alpha-amyrin, beta-amyrin, and lupeol but not for germanicol
Cofactors: cytochrome P450
Function: evolution (CYP716A175 is clearly grouped with the CYP716A subfamily. Expression patterns of triterpene-related genes in different apple cultivars, overview)
Source tissue: gene expression pattern analysis of CYP716A175 in 20 apple cultivars
Cloning: gene CYP716A175, DNA and amino acid sequence determination and analysis, sequence comparisons and phylogenetic analysis, quantitative real-time PCR expression analysis, transient recombinant expression in Nicotiana benthamiana using the transformation method via Agrobacterium tumefaciens strain GV3101. The higher oxidizing efficiency of CYP716A175 for lupeol and beta-amyrin compared with germanicol preferentially drives the whole reaction chain to the production of betulinate and oleanolate rather than morolic acid. Transient expression in Saccharomyces cerevisiae shows the presence of the intermediate erythrodiol in addition to oleanolate, but not of oleanolic aldehyde. Sequential three-step oxidation reaction leading to oleanolate, low efficiency of CYP716A75 to oxidize erythrodiol in yeast

Enzyme: EC 1.14.14.126: beta-amyrin 28-monooxygenase.
BRENDA pathways: ginsenoside metabolism
MetaCyc pathways: ginsenosides biosynthesis
Fukushima 2011, Protein: CYP716A12 (Q2MJ20) [Medicago truncatula]; CYP716A15 (F1T282), CYP716A17 (F1T283) [Vitis vinifera]
Fukushima 2011, Names used: beta-amyrin 28-oxidase [Medicago truncatula]; CYP716A12 [Medicago truncatula]; CYP716A15 [Vitis vinifera]; CYP716A17 [Vitis vinifera]
Han 2013, Protein: CYP716A52v2 (I7C6E8)
Han 2013, Names used: beta-amyrin 28-oxidase; CYP716A52v2
Carelli 2011, Protein: CYP716A12 (F8J4R7)
Carelli 2011, Names used: CYP716A12
Zhan 2018, Protein: CYP716A52v2 (I7C6E8) (collected from Tonggubao Village, Machi Town, Changyang County, Hubei Province of China in May of 2014)
Zhan 2018, Names used: CYP716A254
Yasumoto 2017, Protein: CYP716A44 (A0A3Q7HBJ5), CYP716A46 (K4CEE8) (CYP716A44 (A0A3Q7HBJ5): cv. Micro-Tom; CYP716A46 (K4CEE8): cv. Heinz 1706)
Yasumoto 2017, Names used: 101251676; 101252702; CYP716A44; CYP716A46; formerly EC 1.14.13.201; multifunctional triterpene C-28 oxidase
Misra 2017, Protein: A0A161ABB0
Misra 2017, Names used: amyrin C-28 oxidase; CYP716A253
Jo 2017, Protein: A0A1P8W705
Jo 2017, Names used: alpha-amyrin 28-hydroxylase; beta-amyrin 28-hydroxylase; beta-amyrin 28-oxidase; CYP716A244; lupeol 28-hydroxylase; multifunctional oxidase
Tamura 2017a, Protein: CYP716A141 (A0A1I9Q5Z0), A0A1V1FHP8
Tamura 2017a, Names used: beta-amyrin 28-oxidase; CYP716A140v2; CYP716A141; cf. EC 1.14.13.173, beta-amyrin C-16beta oxidase
Han 2017, Protein: CYP716A94 (A0A0S2II38)
Han 2017, Names used: beta-amyrin 28-oxidase; CYP716A94
Tamura 2017b, Protein: A0A1L7NXK5 [Glycyrrhiza uralensis, Glycyrrhiza uralensis 308-19]
Tamura 2017b, Names used: CYP716A179 [Glycyrrhiza uralensis]; triterpene C-28 oxidase [Glycyrrhiza uralensis]
Andre 2016, Names used: C-28 oxidase; CYP716A175; multifunctional P450; triterpene monooxygenase